Organism: Homo sapiens
Assembly: Heterodimer

Components:
1. JUN (Transcription factor Jun, UniProt P05412), 1 copy
2. BATF2 (Basic leucine zipper transcriptional factor ATF-like 2, UniProt Q8N1L9), 1 copy

Evidence: physical interaction evidence used in manual assertion (ECO:0000353); intact:EBI-26587655
References: PMID 28186491, PMID 23661758

Complex: bZIP transcription factor complex, BATF2-JUN
Complex Portal accession: CPX-7063
Also called: JUN-BATF2 transcription factor complex

Transcription factor complex which binds to a specific DNA consensus sequence to regulate transcription. The DNA recognition sequence depends on the composition of the bZIP dimer with the complex either binding to the preferred region of one of the partners or to a novel bZIP cognate site.

Properties: Dimerization is mediated by the basic leucine-zipper (bZIP) 60-80 amino acid domain, consisting of a highly conserved DNA binding basic region and a more diversified leucine zipper dimerization region. The latter domain adopts an alpha helical structure where leucine, or leucine-like, side chains line up on the same side of the helix and interact with the alpha helix of the leucine zipper of the other family member to enable dimer formation. DNA binding specificity appears to be linked to low-affinity binding sites which guide transcription factors to their cognate target sites.

Gene Ontology: regulation of transcription by RNA polymerase II (GO:0006357); nucleus (GO:0005634); RNA polymerase II transcription regulatory region sequence-specific DNA binding (GO:0000977); DNA-binding transcription factor activity, RNA polymerase II-specific (GO:0000981); RNA polymerase II transcription regulator complex (GO:0090575)